Complex: CGRP receptor complex
Organism: Homo sapiens
Complex Portal accession: CPX-2189
Also called: calcitonin-gene-related peptide receptor, CALCRL/RAMP1; CGRP-R complex; calrl-ramp1 complex; calcitonin-gene-related polypeptide receptor complex; calcitonin-gene-related peptide receptor complex
Assembly: Heterodimer

A transmembrane, G-protein-coupled signalling receptor complex that serves as receptor for calcitonin gene-related peptides (CGRP). CGRPs are produced in both peripheral and central neurons and are one of the most potent peptide vasodilators known. Expressed at trigeminal nerve endings that innervate cerebral blood vessels. RAMP1 is responsible for transporting CALCRL to the plasma membrane.

Properties: Consisting of the calcitonin receptor-like receptor (CALCRL), a class B G-protein-coupled receptor, and RAMP1, a receptor activity-modifying protein. The ligand binding site resides in the dimerization-interface of the extracellular domains. Buried surface: 1010 A^2 Complex may also exist with CALCRL as dimer.

Gene Ontology: G-protein coupled peptide receptor activity (GO:0008528); calcitonin-gene-related polypeptide binding (GO:1990407); calcitonin-gene-related polypeptide receptor signaling pathway (GO:1990408); CGRP receptor complex (GO:1990406); calcitonin gene-related polypeptide receptor activity (GO:0001635); adenylate cyclase-activating G-protein coupled receptor signaling pathway (GO:0007189)

Components:
1. RAMP1 processed chain (Receptor activity-modifying protein 1, UniProt O60894-PRO_0000030168), 1 copy
2. CALCRL (Calcitonin gene-related peptide type 1 receptor, UniProt Q16602), 1 copy

Ligands: Calcitonin gene-related peptide 1 (CGRP1, CALCA, alpha-type CGRP) (P06881- PRO_0000004045); Calcitonin gene-related peptide 2 (CGRP2, CALCB, beta-type CGRP) (P10092-PRO_0000004087)
Disease: Trigeminal nerve ending location, vasodilatory effect, and other evidence suggest a direct role of CGRPs in migraine.
Reactome: R-HSA-419782
PDB structures: 3n7p, 3n7r, 3n7s
ChEMBL targets: CHEMBL2107838
hu.MAP: huMAP3_05002.1
Evidence: physical interaction evidence used in manual assertion (ECO:0000353); intact:EBI-15876252
References: PMID 24115156, PMID 18687416, PMID 21649645